Automatic matches of the figure's words to Homo sapiens gene names (unchecked): CHERP, CCNC, RBM22, SARNP, SAA1

Caption: Bioinformatic analyses expose alterations in nucleic acid binding and regulatory proteins. (A) PANTHER analysis revealed enrichment for nucleic acid binding proteins (top). Expansion of this family of proteins identified RNA binding proteins (center) involved in mRNA processing (bottom) as substantially enriched. In addition, transcription factors (top) and other DNA binding proteins (center) were also enriched. (B) KEGG pathway analysis revealed dysregulation of spliceosomal components. Robust coverage of proteins was observed for proteins involved in spliceosomal processing of mRNA (yellow for identifications) and several spliceosomal components were differentially regulated in HIV-1 infected MDM (green = decreased expression in HIV-1-infected cells, pink = increased expression). The corresponding protein ID for each gene name provided by KEGG is available in .
Paper: Quantitative Proteomics by SWATH-MS Reveals Altered Expression of Nucleic Acid Binding and Regulatory Proteins in HIV-1-Infected Macrophages. Nicole A. Haverland, et al. J Proteome Res. 2014 Apr 4;13(4):2109-2119. PMC3993959, F3
Pathway figure: Bioinformatic analyses expose alterations in nucleic acid binding and regulatory proteins
